Recon 2: genome-scale metabolic model of Homo sapiens (version 2.04)
The file attaches 20 equations to neighbouring reactions; they are shown with the reactions that they have in BiGG.

The model has 7440 reactions, 5063 metabolites and 2140 genes. Metabolites by compartment: cytosol 1878, mitochondrion 754, extracellular space 642, endoplasmic reticulum 570, peroxisome 435, Golgi apparatus 317, lysosome 302, nucleus 165.

Subsystems (reactions, genes):
- Transport, extracellular: 1550, 255
- Fatty acid oxidation: 869, 91
- Exchange/demand reaction: 742, 18
- Transport, mitochondrial: 309, 33
- Eicosanoid metabolism: 257, 93
- Nucleotide interconversion: 177, 118
- Unassigned: 173, 97
- Transport, endoplasmic reticular: 161, 10
- Bile acid synthesis: 128, 44
- Transport, peroxisomal: 126, 10
- Fatty acid synthesis: 126, 24
- Tyrosine metabolism: 121, 61
- N-glycan synthesis: 108, 36
- Transport, lysosomal: 107, 29
- Miscellaneous: 88, 74
- Sphingolipid metabolism: 83, 50
- Vitamin A metabolism: 81, 32
- Transport, golgi apparatus: 78, 12
- Steroid metabolism: 76, 43
- Keratan sulfate degradation: 75, 11
- Glycerophospholipid metabolism: 74, 77
- Arachidonic acid metabolism: 73, 47
- Tryptophan metabolism: 70, 51
- Urea cycle: 69, 26
- Transport, nuclear: 65, 0
- Inositol phosphate metabolism: 64, 60
- Phosphatidylinositol phosphate metabolism: 63, 44
- Cholesterol metabolism: 62, 30
- Keratan sulfate synthesis: 59, 21
- Folate metabolism: 59, 15
- Androgen and estrogen synthesis and metabolism: 57, 34
- R group synthesis: 50, 0
- Blood group synthesis: 46, 11
- Chondroitin synthesis: 45, 41
- Chondroitin sulfate degradation: 44, 10
- Valine, leucine, and isoleucine metabolism: 42, 37
- Arginine and Proline Metabolism: 41, 35
- Glycolysis/gluconeogenesis: 40, 79
- Pentose phosphate pathway: 39, 22
- Purine catabolism: 38, 32
- Glycine, serine, alanine and threonine metabolism: 37, 26
- Methionine and cysteine metabolism: 37, 32
- Pyrimidine catabolism: 35, 29
- Starch and sucrose metabolism: 33, 28
- Pyruvate metabolism: 32, 40
- Aminosugar metabolism: 31, 30
- Vitamin D metabolism: 29, 3
- Tetrahydrobiopterin metabolism: 27, 15
- Fructose and mannose metabolism: 27, 31
- Heparan sulfate degradation: 27, 6
- Lysine metabolism: 25, 32
- Xenobiotics metabolism: 25, 28
- Vitamin E metabolism: 24, 3
- Linoleate metabolism: 24, 17
- NAD metabolism: 23, 22
- Citric acid cycle: 20, 28
- CoA synthesis: 20, 11
- Pyrimidine synthesis: 19, 15
- N-glycan degradation: 16, 15
- Selenoamino acid metabolism: 16, 22
- Alanine and aspartate metabolism: 16, 15
- Glutathione metabolism: 16, 25
- Vitamin C metabolism: 16, 13
- Histidine metabolism: 16, 23
- Cytochrome metabolism: 15, 16
- O-glycan synthesis: 15, 23
- Glutamate metabolism: 15, 20
- Glyoxylate and dicarboxylate metabolism: 15, 30
- Ubiquinone synthesis: 14, 4
- Heme synthesis: 14, 8
- Glycosphingolipid metabolism: 14, 5
- Propanoate metabolism: 13, 22
- Purine synthesis: 13, 6
- Triacylglycerol synthesis: 13, 29
- beta-Alanine metabolism: 12, 22
- Biotin metabolism: 12, 2
- Galactose metabolism: 12, 19
- Dietary fiber binding: 12, 0
- Vitamin B6 metabolism: 11, 4
- Oxidative phosphorylation: 10, 101
- Phenylalanine metabolism: 10, 14
- Limonene and pinene degradation: 9, 15
- Taurine and hypotaurine metabolism: 8, 6
- C5-branched dibasic acid metabolism: 8, 3
- Vitamin B2 metabolism: 7, 9
- ROS detoxification: 7, 4
- CoA catabolism: 6, 11
- Thiamine metabolism: 6, 2
- Squalene and cholesterol synthesis: 6, 7
- Alkaloid synthesis: 5, 5
- Nucleotide sugar metabolism: 5, 2
- Hyaluronan metabolism: 5, 7
- Butanoate metabolism: 3, 9
- Nucleotide salvage pathway: 3, 2
- Heme degradation: 3, 5
- Vitamin B12 metabolism: 3, 1
- D-alanine metabolism: 3, 3
- Cysteine Metabolism: 3, 4
- Stilbene, coumarine and lignin synthesis: 2, 2
- Lipoate metabolism: 2, 0

Biomass reaction Generic human biomass reaction: 20.6508 Water [cytosol] + 20.7045 ATP [cytosol] + 0.385872 L-glutamate(1-) [cytosol] + 0.352607 L-aspartate(1-) [cytosol] + 0.036117 GTP [cytosol] + 0.279425 L-asparagine [cytosol] + 0.505626 L-alanine [cytosol] + 0.046571 L-cysteine [cytosol] + 0.325996 L-glutamine [cytosol] + 0.538891 Glycine [cytosol] + 0.392525 L-serine [cytosol] + 0.31269 L-threonine [cytosol] + 0.592114 L-lysinium(1+) [cytosol] + 0.35926 L-argininium(1+) [cytosol] + 0.153018 L-methionine [cytosol] + 0.023315 1-phosphatidyl-1D-myo-inositol(1-) [cytosol] + 0.039036 CTP [cytosol] + 0.154463 Phosphatidylcholine [cytosol] + 0.055374 phosphatidylethanolamine [cytosol] + 0.020401 cholesterol [cytosol] + 0.002914 phosphatidylglycerol(1-) [cytosol] + 0.011658 cardiolipin [cytosol] + 0.053446 UTP [cytosol] + 0.009898 dGTP [nucleus] + 0.009442 dCTP [nucleus] + 0.013183 dATP [nucleus] + 0.013091 dTTP [nucleus] + 0.275194 D-Glucose 6-phosphate [cytosol] + 0.126406 L-histidine [cytosol] + 0.159671 L-tyrosine [cytosol] + 0.286078 L-isoleucine [cytosol] + 0.545544 L-leucine [cytosol] + 0.013306 L-tryptophan [cytosol] + 0.259466 L-phenylalanine [cytosol] + 0.412484 L-proline [cytosol] + 0.005829 phosphatidylserine [cytosol] + 0.017486 sphingomyelin betaine [cytosol] + 0.352607 L-valine [cytosol] => 20.6508 ADP [cytosol] + 20.6508 proton [cytosol] + 20.6508 hydrogenphosphate [cytosol]